A KEGG ortholog group

[Functional classification]
* KEGG Orthology (KO) > Brite Hierarchies > Protein families: genetic information processing > Chromosome and associated proteins
* Chromosome and associated proteins > Eukaryotic type > Sister chromatid separation proteins > TACC proteins

Name of this ortholog: transforming acidic coiled-coil-containing protein 2
KEGG ortholog K14282
Symbol: TACC2

[Genes in model organisms]
* Homo sapiens (human): TACC2
* Mus musculus (house mouse): Tacc2
* Rattus norvegicus (rat): Tacc2
* Danio rerio (zebrafish): tacc2

[References]
* Schuendeln MM et al. The centrosomal, putative tumor suppressor protein TACC2 is dispensable for normal development, and deficiency does not lead to cancer. Mol Cell Biol 24:6403-9 (2004) PMID:15226440
